A pathway in Homo sapiens.

How the pathway is wired:
- KE1353: Binding to voltage-gated sodium channel -- [Sodium channel in epilepsy]
- KE1353: Binding to voltage-gated sodium channel leads to KE1977: Disruption of sodium channel gating kinetics
- KE1977: Disruption of sodium channel gating kinetics -- [Sodium channel in epilepsy]
- KE1977: Disruption of sodium channel gating kinetics leads to KE1983: Disruption, action potential generation
- KE1983: Disruption, action potential generation leads to KE2005: Altered neurotransmission in development
- KE2005: Altered neurotransmission in development -- [Synaptic vesicle pathway]
- KE2005: Altered neurotransmission in development leads to KE757: Hippocampal anatomy, Altered
- KE757: Hippocampal anatomy, Altered -- [Hippocampal synaptogenesis and neurogenesis]
- KE757: Hippocampal anatomy, Altered -- [Wnt signaling in adult hippocampal neurogenesis]
- KE757: Hippocampal anatomy, Altered leads to KE758: Hippocampal Physiology, Altered
- KE758: Hippocampal Physiology, Altered -- [Complement system in neuronal development and plasticity]
- KE758: Hippocampal Physiology, Altered -- [Hippocampal synaptogenesis and neurogenesis]
- KE758: Hippocampal Physiology, Altered leads to KE402: Cognitive function, decreased

This is the pathway: Binding to voltage gate sodium channels during development leads to cognitive impairment
Homo sapiens pathway, WikiPathways WP5709
Classified as: brain disease pathway; neuron

Molecular Adverse Outcome Pathway for AOP 442, "Binding to voltage gate sodium channels during development leads to cognitive impairment". Key Event nodes and the relationships between them are from AOP-Wiki RDF 97191db (2026-08-01); the green pathway nodes are the molecular pathways mapped to each Key Event and approved in the molAOP Builder (snapshot 2026-08-13).

Linked pathways: Sodium channel in epilepsy; Synaptic vesicle pathway; Complement system in neuronal development and plasticity; Wnt signaling in adult hippocampal neurogenesis; Hippocampal synaptogenesis and neurogenesis
Notes on components:
- [Sodium channel in epilepsy]: molAOP Builder mapping: medium confidence, causative connection; assessment relationship=causative, basis=likely, specificity=specific, coverage=keysteps; approved 2026-08-11T12:14:55.429969
- [Synaptic vesicle pathway]: molAOP Builder mapping: high confidence, causative connection; assessment relationship=causative, basis=known, specificity=specific, coverage=keysteps; approved 2026-08-10T07:47:15.016463
- [Complement system in neuronal development and plasticity]: molAOP Builder mapping: medium confidence, other connection; assessment relationship=bidirectional, basis=likely, specificity=includes, coverage=minor; approved 2026-08-11T11:47:07.271097
- [Wnt signaling in adult hippocampal neurogenesis]: molAOP Builder mapping: medium confidence, causative connection; assessment relationship=causative, basis=likely, specificity=includes, coverage=minor; approved 2026-08-11T11:47:11.296475
- [Hippocampal synaptogenesis and neurogenesis]: molAOP Builder mapping: high confidence, causative connection; assessment relationship=causative, basis=known, specificity=includes, coverage=keysteps; approved 2026-08-11T11:47:13.295827
- [Sodium channel in epilepsy]: molAOP Builder mapping: high confidence, causative connection; assessment relationship=causative, basis=known, specificity=specific, coverage=keysteps; approved 2026-08-11T12:14:21.402913
- [Hippocampal synaptogenesis and neurogenesis]: molAOP Builder mapping: high confidence, causative connection; assessment relationship=causative, basis=likely, specificity=includes, coverage=keysteps; approved 2026-08-11T11:46:57.939346
References:
- Martens M et al. (2022) Providing Adverse Outcome Pathways from the AOP-Wiki in a Semantic Web Format to Increase Usability and Accessibility of the Content Appl In Vitro Toxicol. PMID 35388368
- Martens M et al. (2018) Introducing WikiPathways as a Data-Source to Support Adverse Outcome Pathways for Regulatory Risk Assessment of Chemicals and Nanomaterials Front Genet. PMID 30622555